MNXR202763: D-ribulose-1,5-bisphosphate 5-phosphohydrolase

Reaction: D-ribulose 1,5-bisphosphate + H2O = D-ribulose 1-phosphate + phosphate
Mass and charge balanced.
EC numbers: 3.1.3.109 (ribulose-1,5-bisphosphate 5-phosphatase)

The same reaction in each source database:
- KEGG R13090 (D-ribulose-1,5-bisphosphate 5-phosphohydrolase): D-Ribulose 1,5-bisphosphate + H2O <=> D-Ribulose 1-phosphate + Orthophosphate
- MetaCyc RXN-23776: D-ribulose-1,5-bisphosphate + H2O => D-ribulose 1-phosphate + phosphate
- Rhea 77883: D-ribulose 1,5-bisphosphate + H2O = D-ribulose 1-phosphate + phosphate
